MNXR205769: reaction in the MetaNetX namespace

Reaction: (3S,5R)-1-pyrroline-3-hydroxy-5-carboxylic acid [side 1] = (3S,5R)-1-pyrroline-3-hydroxy-5-carboxylic acid [side 2]
Mass and charge balanced. Transport between compartments.
Compounds:
- (3S,5R)-1-pyrroline-3-hydroxy-5-carboxylic acid (MNXM31144; chebi:37005), C5H7NO3, charge 0, SMILES O=C(O)[C@H]1C[C@H](O)C=N1

The same reaction in each source database:
- VMH HMR_9677: L-1-Pyrroline-3-hydroxy-5-carboxylate [mitochondrion] => L-1-Pyrroline-3-hydroxy-5-carboxylate [cytosol]
